dihydroergotamine
Type: synthetic organic, approved drug

Targets:
- 5-HT1B receptor [HTR1B] (agonist, full agonist; pKi 8.0-9.2; human; PMID 8863519, 8967979)
- 5-HT1D receptor [HTR1D] (agonist, full agonist; pKi 9.2-9.9; human; PMID 9605573, 8967979, 1652050)
- 5-ht1e receptor [HTR1E] (agonist, full agonist; pKi 5.6; human; PMID 8863519)
- 5-HT1F receptor [HTR1F] (agonist, full agonist; pKi 6.6-7.1; human; PMID 15900510, 9225282)
- 5-HT6 receptor [Htr6] (antagonist; pKi 7.9-8.3; rat; PMID 7680751, 9798944)
- 5-HT7 receptor [Htr7] (antagonist; pKi 6.8; rat; PMID 8397408)
- 5-HT7 receptor [HTR7] (antagonist; pKi 8.0; human; PMID 8226867)